hypothetical protein (PA0754)

Organism: Pseudomonas aeruginosa PAO1

Gene Ontology
Component: outer membrane-bounded periplasmic space